A KEGG ortholog group

Functional classification:
  KEGG Orthology (KO) > Brite Hierarchies > Protein families: signaling and cellular processes > Transporters
  Transporters > Major facilitator superfamily (MFS) > Organic acid transporters > Anion:cation symporter (ACS) family

The ortholog described above: MFS transporter, ACS family, phthalate transporter
KEGG ortholog K18070
Symbol: pht1, ophD

Cross-references:
  COG: COG2271
  TC: 2.A.1.14.5 2.A.1.14.8

References:
  Nomura Y et al. Genes in PHT plasmid encoding the initial degradation pathway of phthalate in Pseudomonas putida. J Ferment Bioeng 74:333-344 (1992) doi:10.1016/0922-338X(92)90028-S
  Chang HK and Zylstra GJ. Characterization of the phthalate permease OphD from Burkholderia cepacia ATCC 17616. J Bacteriol 181:6197-9 (1999) doi:10.1128/JB.181.19.6197-6199.1999
